malate dehydrogenase (decarboxylating)
KEGG ortholog K00028
EC: 1.1.1.39

[Reactions catalysed]
  (S)-Malate + NAD+ <=> Pyruvate + CO2 + NADH + H+ (R00214)

[Pathways]
  Pyruvate metabolism (map00620)
  Carbon fixation in photosynthetic organisms (map00710)
  Metabolic pathways (map01100)
  Microbial metabolism in diverse environments (map01120)
  Carbon metabolism (map01200)

[Modules]
  C4-dicarboxylic acid cycle, NAD - malic enzyme type (M00171)

[Functional classification]
  Enzymes > 1. Oxidoreductases > 1.1  Acting on the CH-OH group of donors > 1.1.1  With NAD+ or NADP+ as acceptor > 1.1.1.39  malate dehydrogenase (decarboxylating)

[Genes in model organisms]
  Arabidopsis thaliana (thale cress): NAD-ME1, NAD-ME2
  Oryza sativa japonica (Japanese rice): 4343294, 4349051

[Cross-references]
  COG: COG0281
  GO: 0004471

[References]
  Tronconi MA et al. Arabidopsis NAD-malic enzyme functions as a homodimer and heterodimer and has a major impact on nocturnal metabolism. Plant Physiol 146:1540-52 (2008) doi:10.1104/pp.107.114975
